Ornithine
Danio rerio, Comparative Toxicogenomics Database, MeSH D009952

Effects on cell and tissue processes:
- [bisphenol AF affects amino acid metabolic process] which affects the abundance of Ornithine, in Tissues (PMID 36152365)
- [bisphenol B affects amino acid metabolic process] which affects the abundance of Ornithine, in Tissues (PMID 36152365)
- [[Cadmium co-treated with [Polypropylenes results in increased abundance of Microplastics]] affects metabolic process] which results in decreased abundance of Ornithine, in Intestines (PMID 39288879)
- [[Cadmium co-treated with [Polyvinyl Chloride results in increased abundance of Microplastics]] affects metabolic process] which results in decreased abundance of Ornithine, in Intestines (PMID 39288879)
- [[Polypropylenes results in increased abundance of Microplastics] which affects metabolic process] which results in decreased abundance of Ornithine, in Intestines (PMID 39288879)
- [[Polyvinyl Chloride results in increased abundance of Microplastics] which affects metabolic process] which results in decreased abundance of Ornithine, in Intestines (PMID 39288879)
